CPD-17931 (cpd37093) in ModelSEED biochemistry

formula C37H57N7O21R2, charge -2; SMILES *O[C@@H]1O[C@H](CO)[C@@H](O[C@@H]2O[C@H](CO)[C@@H](O*)[C@H](O)[C@H]2NC(C)=O)[C@H](O[C@H](C)C(=O)N[C@@H](C)C(=O)N[C@H](CCC(=O)N[C@@H](CCC[C@@H]([NH3+])C(=O)[O-])C(=O)N[C@H](C)C(=O)[O-])C(=O)[O-])[C@H]1NC(C)=O

Synonyms: a peptidoglycan internal segment with (L-alanyl-gamma-D-glutamyl-meso-2,6-diaminopimeloyl-D-alanine) tetrapeptide

MetaCyc CPD-17931, CPD-24859

Formed in:
- H2O + a mature peptidoglycan with D,D cross-links (meso-diaminopimelate containing) <=> GlcNAc-1,6-anhydro-MurNAc-(L-alanyl-gamma-D-glutamyl-meso-2,6-diaminopimeloyl-D-alanine) tetrapeptide + CPD-17931 (rxn59595)
- H2O + peptidoglycan DAP-DAP crosslink <=> CPD-17931 + a peptidoglycan internal segment with (L-alanyl-gamma-D-glutamyl-meso-2,6-diaminopimelate) tripeptide (rxn59852)
Consumed in:
- CPD-17926 + CPD-17931 <=> D-Alanine + a nascent peptidoglycan with L,D cross links (meso-diaminopimelate containing) (rxn41194)
- CPD-17927 + CPD-17931 <=> D-Alanine + a nascent peptidoglycan with D,D cross-links (meso-diaminopimelate containing) (rxn42215)
- CPD-17931 [inside] + a murein lipoprotein [outside] <=> D-Alanine [inside] + peptidoglycan tripeptide-Lpp crosslink [inside] (rxn57338)